Data on one enzyme class from the literature (BRENDA) (part 16 of 17)

Lim, C.; Oh, K.; Ha, J.; Lee, J.; Seo, H.; Chae, C.; Kim, D.; Lee, M.; Lee, B. 4-Substituted quinazoline derivatives as novel EphA2 receptor tyrosine kinase inhibitors (2014), Bioorg. Med. Chem. Lett., 24, 4080-4083.
Organisms: Homo sapiens
Natural substrates and products: ATP + a [protein]-L-tyrosine -> ADP + a [protein]-L-tyrosine phosphate
Inhibitors (-): 6-methoxy-7-[(morpholin-2-yl)methoxy]-N-(4-propylphenyl)quinazolin-4-amine; N-(3,5-dichlorophenyl)-6-methoxy-7-[(morpholin-2-yl)methoxy]quinazolin-4-amine; N-(3-bromophenyl)-6-methoxy-7-[(4-methylmorpholin-2-yl)methoxy]quinazolin-4-amine; N-(3-bromophenyl)-6-methoxy-7-[(morpholin-2-yl)methoxy]quinazolin-4-amine; N-(3-chloro-4-methylphenyl)-6-methoxy-7-[(morpholin-2-yl)methoxy]quinazolin-4-amine; N-(3-chlorophenyl)-6-methoxy-7-[(4-methylmorpholin-2-yl)methoxy]quinazolin-4-amine; N-(3-chlorophenyl)-6-methoxy-7-[(morpholin-2-yl)methoxy]quinazolin-4-amine; N-(4-bromo-2-chlorophenyl)-6-methoxy-7-[(morpholin-2-yl)methoxy]quinazolin-4-amine; N-(4-bromo-2-fluorophenyl)-6-methoxy-7-[(morpholin-2-yl)methoxy]quinazolin-4-amine; N-(4-bromo-3-methylphenyl)-6-methoxy-7-[(morpholin-2-yl)methoxy]quinazolin-4-amine; N-(4-bromophenyl)-6-methoxy-7-[(4-methylmorpholin-2-yl)methoxy]quinazolin-4-amine; N-(4-bromophenyl)-6-methoxy-7-[(morpholin-2-yl)methoxy]quinazolin-4-amine; N-(4-chloro-2-fluorophenyl)-6-methoxy-7-[(morpholin-2-yl)methoxy]quinazolin-4-amine; N-(4-fluoro-2-methylphenyl)-6-methoxy-7-[(morpholin-2-yl)methoxy]quinazolin-4-amine; N-(4-fluorophenyl)-6-methoxy-7-[(morpholin-2-yl)methoxy]quinazolin-4-amine; N-[4-chloro-3-(trifluoromethyl)phenyl]-6-methoxy-7-[(morpholin-2-yl)methoxy]quinazolin-4-amine; N-[4-fluoro-3-(trifluoromethyl)phenyl]-6-methoxy-7-[(morpholin-2-yl)methoxy]quinazolin-4-amine; tert-butyl 2-([[4-(3-bromoanilino)-6-methoxyquinazolin-7-yl]oxy]methyl)morpholine-4-carboxylate; tert-butyl 2-([[4-(3-chloroanilino)-6-methoxyquinazolin-7-yl]oxy]methyl)morpholine-4-carboxylate; tert-butyl 2-([[4-(4-bromoanilino)-6-methoxyquinazolin-7-yl]oxy]methyl)morpholine-4-carboxylate
IC50: 0.00016 mM for N-(4-chloro-2-fluorophenyl)-6-methoxy-7-[(morpholin-2-yl)methoxy]quinazolin-4-amine (pH and temperature not specified in the publication); 0.00017 mM for N-[4-chloro-3-(trifluoromethyl)phenyl]-6-methoxy-7-[(morpholin-2-yl)methoxy]quinazolin-4-amine (pH and temperature not specified in the publication); 0.0002 mM for N-(4-fluoro-2-methylphenyl)-6-methoxy-7-[(morpholin-2-yl)methoxy]quinazolin-4-amine (pH and temperature not specified in the publication); 0.00023 mM for N-(4-bromo-2-chlorophenyl)-6-methoxy-7-[(morpholin-2-yl)methoxy]quinazolin-4-amine (pH and temperature not specified in the publication); 0.0003 mM for N-(3-chloro-4-methylphenyl)-6-methoxy-7-[(morpholin-2-yl)methoxy]quinazolin-4-amine (pH and temperature not specified in the publication); 0.00032 mM for N-(4-bromo-3-methylphenyl)-6-methoxy-7-[(morpholin-2-yl)methoxy]quinazolin-4-amine (pH and temperature not specified in the publication); 0.00045 mM for N-(4-bromo-2-fluorophenyl)-6-methoxy-7-[(morpholin-2-yl)methoxy]quinazolin-4-amine (pH and temperature not specified in the publication); 0.00058 mM for N-(3-chlorophenyl)-6-methoxy-7-[(morpholin-2-yl)methoxy]quinazolin-4-amine (pH and temperature not specified in the publication); 0.00062 mM for N-(4-fluorophenyl)-6-methoxy-7-[(morpholin-2-yl)methoxy]quinazolin-4-amine (pH and temperature not specified in the publication); 0.00068 mM for N-(4-bromophenyl)-6-methoxy-7-[(4-methylmorpholin-2-yl)methoxy]quinazolin-4-amine (pH and temperature not specified in the publication); 0.00072 mM for N-(4-bromophenyl)-6-methoxy-7-[(morpholin-2-yl)methoxy]quinazolin-4-amine (pH and temperature not specified in the publication); 0.00073 mM for N-(3-bromophenyl)-6-methoxy-7-[(morpholin-2-yl)methoxy]quinazolin-4-amine (pH and temperature not specified in the publication); 0.00075 mM for N-(3-bromophenyl)-6-methoxy-7-[(4-methylmorpholin-2-yl)methoxy]quinazolin-4-amine (pH and temperature not specified in the publication); 0.00096 mM for N-(3,5-dichlorophenyl)-6-methoxy-7-[(morpholin-2-yl)methoxy]quinazolin-4-amine (pH and temperature not specified in the publication); 0.00119 mM for tert-butyl 2-([[4-(3-chloroanilino)-6-methoxyquinazolin-7-yl]oxy]methyl)morpholine-4-carboxylate (pH and temperature not specified in the publication); 0.00147 mM for N-(3-chlorophenyl)-6-methoxy-7-[(4-methylmorpholin-2-yl)methoxy]quinazolin-4-amine (pH and temperature not specified in the publication); 0.00231 mM for tert-butyl 2-([[4-(4-bromoanilino)-6-methoxyquinazolin-7-yl]oxy]methyl)morpholine-4-carboxylate (pH and temperature not specified in the publication); 0.0025 mM for tert-butyl 2-([[4-(3-bromoanilino)-6-methoxyquinazolin-7-yl]oxy]methyl)morpholine-4-carboxylate (pH and temperature not specified in the publication); 0.00321 mM for N-[4-fluoro-3-(trifluoromethyl)phenyl]-6-methoxy-7-[(morpholin-2-yl)methoxy]quinazolin-4-amine (pH and temperature not specified in the publication)

Raeppel, F.; Raeppel, S.; Therrien, E. Design, synthesis and RON receptor tyrosine kinase inhibitory activity of new head groups analogs of LCRF-0004 (2015), Bioorg. Med. Chem. Lett., 25, 3810-3815.
Organisms: Homo sapiens
Natural substrates and products: ATP + a [protein]-L-tyrosine -> ADP + a [protein]-L-tyrosine phosphate
Inhibitors (-): LCRF-0004 (potent and selective inhibitor); N-(3-fluoro-4-[[2-(1-methyl-1H-imidazol-4-yl)-1-benzothiophen-7-yl]oxy]phenyl)-1,3-diphenyl-1H-pyrazole-4-carboxamide; N-(3-fluoro-4-[[2-(1-methyl-1H-imidazol-4-yl)-1-benzothiophen-7-yl]oxy]phenyl)-1,5-diphenyl-1H-pyrazole-4-carboxamide; N-(3-fluoro-4-[[2-(1-methyl-1H-imidazol-4-yl)-1-benzothiophen-7-yl]oxy]phenyl)-1,5-diphenyl-1H-pyrrole-3-carboxamide; N-(3-fluoro-4-[[2-(1-methyl-1H-imidazol-4-yl)-1-benzothiophen-7-yl]oxy]phenyl)-2,4-diphenyl-1,3-thiazole-5-carboxamide; N-(3-fluoro-4-[[2-(1-methyl-1H-imidazol-4-yl)thieno[3,2-b]pyridin-7-yl]oxy]phenyl)-1-phenyl-5-(pyridin-2-yl)-1H-pyrazole-4-carboxamide; N-(3-fluoro-4-[[2-(1-methyl-1H-imidazol-4-yl)thieno[3,2-b]pyridin-7-yl]oxy]phenyl)-1-phenyl-5-(pyridin-3-yl)-1H-pyrazole-4-carboxamide; N-(3-fluoro-4-[[2-(1-methyl-1H-imidazol-4-yl)thieno[3,2-b]pyridin-7-yl]oxy]phenyl)-1-phenyl-5-(pyridin-4-yl)-1H-pyrazole-4-carboxamide; N-(3-fluoro-4-[[2-(1-methyl-1H-imidazol-4-yl)thieno[3,2-b]pyridin-7-yl]oxy]phenyl)-1-phenyl-5-(thiophen-3-yl)-1H-pyrazole-4-carboxamide; N-(3-fluoro-4-[[2-(1-methyl-1H-imidazol-4-yl)thieno[3,2-b]pyridin-7-yl]oxy]phenyl)-5-(2-fluorophenyl)-1-phenyl-1H-pyrazole-4-carboxamide; N-(3-fluoro-4-[[2-(1-methyl-1H-imidazol-4-yl)thieno[3,2-b]pyridin-7-yl]oxy]phenyl)-5-(2-methoxyphenyl)-1-phenyl-1H-pyrazole-4-carboxamide; N-(3-fluoro-4-[[2-(1-methyl-1H-imidazol-4-yl)thieno[3,2-b]pyridin-7-yl]oxy]phenyl)-5-(3-methoxyphenyl)-1-phenyl-1H-pyrazole-4-carboxamide; N-(3-fluoro-4-[[2-(1-methyl-1H-imidazol-4-yl)thieno[3,2-b]pyridin-7-yl]oxy]phenyl)-5-(4-fluorophenyl)-1-phenyl-1H-pyrazole-4-carboxamide; N-(3-fluoro-4-[[2-(1-methyl-1H-imidazol-4-yl)thieno[3,2-b]pyridin-7-yl]oxy]phenyl)-5-(4-methoxyphenyl)-1-phenyl-1H-pyrazole-4-carboxamide
IC50: 0.000012 mM for LCRF-0004 (pH and temperature not specified in the publication); 0.000014 mM for N-(3-fluoro-4-[[2-(1-methyl-1H-imidazol-4-yl)thieno[3,2-b]pyridin-7-yl]oxy]phenyl)-1-phenyl-5-(pyridin-3-yl)-1H-pyrazole-4-carboxamide (pH and temperature not specified in the publication); 0.000023 mM for N-(3-fluoro-4-[[2-(1-methyl-1H-imidazol-4-yl)-1-benzothiophen-7-yl]oxy]phenyl)-1,5-diphenyl-1H-pyrazole-4-carboxamide (pH and temperature not specified in the publication); 0.000023 mM for N-(3-fluoro-4-[[2-(1-methyl-1H-imidazol-4-yl)thieno[3,2-b]pyridin-7-yl]oxy]phenyl)-1-phenyl-5-(pyridin-2-yl)-1H-pyrazole-4-carboxamide (pH and temperature not specified in the publication); 0.000025 mM for N-(3-fluoro-4-[[2-(1-methyl-1H-imidazol-4-yl)thieno[3,2-b]pyridin-7-yl]oxy]phenyl)-5-(2-fluorophenyl)-1-phenyl-1H-pyrazole-4-carboxamide (pH and temperature not specified in the publication); 0.000027 mM for N-(3-fluoro-4-[[2-(1-methyl-1H-imidazol-4-yl)thieno[3,2-b]pyridin-7-yl]oxy]phenyl)-5-(3-methoxyphenyl)-1-phenyl-1H-pyrazole-4-carboxamide (pH and temperature not specified in the publication); 0.000032 mM for N-(3-fluoro-4-[[2-(1-methyl-1H-imidazol-4-yl)-1-benzothiophen-7-yl]oxy]phenyl)-1,3-diphenyl-1H-pyrazole-4-carboxamide (pH and temperature not specified in the publication); 0.000045 mM for N-(3-fluoro-4-[[2-(1-methyl-1H-imidazol-4-yl)-1-benzothiophen-7-yl]oxy]phenyl)-2,4-diphenyl-1,3-thiazole-5-carboxamide (pH and temperature not specified in the publication); 0.000101 mM for N-(3-fluoro-4-[[2-(1-methyl-1H-imidazol-4-yl)-1-benzothiophen-7-yl]oxy]phenyl)-1,5-diphenyl-1H-pyrrole-3-carboxamide (pH and temperature not specified in the publication)

Hanan, E.; Baumgardner, M.; Bryan, M.; Chen, Y.; Eigenbrot, C.; Fan, P.; Gu, X.; La, H.; Malek, S.; Purkey, H.; Schaefer, G.; Schmidt, S.; Sideris, S.; Yen, I.; Yu, C.; Heffron, T. 4-Aminoindazolyl-dihydrofuro[3,4-d]pyrimidines as non-covalent inhibitors of mutant epidermal growth factor receptor tyrosine kinase (2016), Bioorg. Med. Chem. Lett., 26, 534-539.
Organisms: Homo sapiens
Natural substrates and products: ATP + a [protein]-L-tyrosine -> ADP + a [protein]-L-tyrosine phosphate
Inhibitors (-): 4-(1H-indazol-3-yloxy)-7,7-dimethyl-2-(1H-pyrazol-4-yl)-5,7-dihydrofuro[3,4-d]pyrimidine; 7,7-dimethyl-2-(1H-pyrazol-4-yl)-N-(4,5,6,7-tetrahydro-1H-indazol-3-yl)-5,7-dihydrofuro[3,4-d]pyrimidin-4-amine; 7,7-dimethyl-2-(1H-pyrazol-4-yl)-N-[6-(trifluoromethyl)-1H-indazol-3-yl]-5,7-dihydrofuro[3,4-d]pyrimidin-4-amine; 7,7-dimethyl-2-(1H-pyrazol-4-yl)-N-[7-(trifluoromethyl)-1H-indazol-3-yl]-5,7-dihydrofuro[3,4-d]pyrimidin-4-amine; 7,7-dimethyl-N-(1H-pyrazolo[4,3-c]pyridin-3-yl)-2-(1H-pyrazol-4-yl)-5,7-dihydrofuro[3,4-d]pyrimidin-4-amine; 7,7-dimethyl-N-(5-methyl-1H-pyrazol-3-yl)-2-(1H-pyrazol-4-yl)-5,7-dihydrofuro[3,4-d]pyrimidin-4-amine; N-(1,2-benzothiazol-3-yl)-7,7-dimethyl-2-(1H-pyrazol-4-yl)-5,7-dihydrofuro[3,4-d]pyrimidin-4-amine; N-(1,3-benzothiazol-2-yl)-7,7-dimethyl-2-(1H-pyrazol-4-yl)-5,7-dihydrofuro[3,4-d]pyrimidin-4-amine; N-(1H-indazol-3-yl)-7,7-dimethyl-2-(1,3-thiazol-4-yl)-5,7-dihydrofuro[3,4-d]pyrimidin-4-amine; N-(1H-indazol-3-yl)-7,7-dimethyl-2-(1-methyl-1H-pyrazol-5-yl)-5,7-dihydrofuro[3,4-d]pyrimidin-4-amine; N-(1H-indazol-3-yl)-7,7-dimethyl-2-(1H-1,2,3-triazol-4-yl)-5,7-dihydrofuro[3,4-d]pyrimidin-4-amine; N-(1H-indazol-3-yl)-7,7-dimethyl-2-(1H-pyrazol-3-yl)-5,7-dihydrofuro[3,4-d]pyrimidin-4-amine; N-(1H-indazol-3-yl)-7,7-dimethyl-2-(1H-pyrazol-4-yl)-5,7-dihydrofuro[3,4-d]pyrimidin-4-amine; N-(1H-indazol-3-yl)-N,7,7-trimethyl-2-(1H-pyrazol-4-yl)-5,7-dihydrofuro[3,4-d]pyrimidin-4-amine; N-(1H-indol-3-yl)-7,7-dimethyl-2-(1H-pyrazol-4-yl)-5,7-dihydrofuro[3,4-d]pyrimidin-4-amine; N-(4,5-dichloro-1H-pyrazol-3-yl)-7,7-dimethyl-2-(1H-pyrazol-4-yl)-5,7-dihydrofuro[3,4-d]pyrimidin-4-amine; N-(4-fluoro-1H-indazol-3-yl)-7,7-dimethyl-2-(1H-pyrazol-4-yl)-5,7-dihydrofuro[3,4-d]pyrimidin-4-amine; N-(5,7-difluoro-1H-indazol-3-yl)-7,7-dimethyl-2-(1H-pyrazol-4-yl)-5,7-dihydrofuro[3,4-d]pyrimidin-4-amine; N-(5-fluoro-1H-indazol-3-yl)-7,7-dimethyl-2-(1H-pyrazol-4-yl)-5,7-dihydrofuro[3,4-d]pyrimidin-4-amine; N-(6-chloro-1H-indazol-3-yl)-7,7-dimethyl-2-(1H-pyrazol-4-yl)-5,7-dihydrofuro[3,4-d]pyrimidin-4-amine; N-(6-fluoro-1H-indazol-3-yl)-7,7-dimethyl-2-(1H-pyrazol-4-yl)-5,7-dihydrofuro[3,4-d]pyrimidin-4-amine; N-(7-chloro-1H-indazol-3-yl)-2-[5-(difluoromethyl)-1H-pyrazol-4-yl]-7,7-dimethyl-5,7-dihydrofuro[3,4-d]pyrimidin-4-amine; N-(7-chloro-1H-indazol-3-yl)-7,7-dimethyl-2-(1H-pyrazol-4-yl)-5,7-dihydrofuro[3,4-d]pyrimidin-4-amine; N-(7-chloro-5-fluoro-1H-indazol-3-yl)-7,7-dimethyl-2-(1H-pyrazol-4-yl)-5,7-dihydrofuro[3,4-d]pyrimidin-4-amine; N-(7-chloro-6-fluoro-1H-indazol-3-yl)-7,7-dimethyl-2-(1H-pyrazol-4-yl)-5,7-dihydrofuro[3,4-d]pyrimidin-4-amine; N-(7-fluoro-1-methyl-1H-indazol-3-yl)-7,7-dimethyl-2-(1H-pyrazol-4-yl)-5,7-dihydrofuro[3,4-d]pyrimidin-4-amine; N-(7-fluoro-1H-indazol-3-yl)-7,7-dimethyl-2-(1H-pyrazol-4-yl)-5,7-dihydrofuro[3,4-d]pyrimidin-4-amine; [7,7-dimethyl-2-(1H-pyrazol-4-yl)-5,7-dihydrofuro[3,4-d]pyrimidin-4-yl](1H-indazol-3-yl)methanone
Ki: 0.000002 mM for N-(1H-indazol-3-yl)-7,7-dimethyl-2-(1H-pyrazol-4-yl)-5,7-dihydrofuro[3,4-d]pyrimidin-4-amine (pH and temperature not specified in the publication); 0.000002 mM for N-(6-fluoro-1H-indazol-3-yl)-7,7-dimethyl-2-(1H-pyrazol-4-yl)-5,7-dihydrofuro[3,4-d]pyrimidin-4-amine (pH and temperature not specified in the publication); 0.000002 mM for N-(7-chloro-1H-indazol-3-yl)-7,7-dimethyl-2-(1H-pyrazol-4-yl)-5,7-dihydrofuro[3,4-d]pyrimidin-4-amine (pH and temperature not specified in the publication); 0.000003 mM for N-(7-fluoro-1H-indazol-3-yl)-7,7-dimethyl-2-(1H-pyrazol-4-yl)-5,7-dihydrofuro[3,4-d]pyrimidin-4-amine (pH and temperature not specified in the publication); 0.000004 mM for N-(7-chloro-6-fluoro-1H-indazol-3-yl)-7,7-dimethyl-2-(1H-pyrazol-4-yl)-5,7-dihydrofuro[3,4-d]pyrimidin-4-amine (pH and temperature not specified in the publication); 0.000005 mM for N-(5,7-difluoro-1H-indazol-3-yl)-7,7-dimethyl-2-(1H-pyrazol-4-yl)-5,7-dihydrofuro[3,4-d]pyrimidin-4-amine (pH and temperature not specified in the publication); 0.0000056 mM for N-(1H-indazol-3-yl)-7,7-dimethyl-2-(1,3-thiazol-4-yl)-5,7-dihydrofuro[3,4-d]pyrimidin-4-amine (pH and temperature not specified in the publication); 0.000008 mM for N-(5-fluoro-1H-indazol-3-yl)-7,7-dimethyl-2-(1H-pyrazol-4-yl)-5,7-dihydrofuro[3,4-d]pyrimidin-4-amine (pH and temperature not specified in the publication); 0.000009 mM for N-(7-chloro-1H-indazol-3-yl)-2-[5-(difluoromethyl)-1H-pyrazol-4-yl]-7,7-dimethyl-5,7-dihydrofuro[3,4-d]pyrimidin-4-amine (pH and temperature not specified in the publication); 0.000016 mM for N-(6-chloro-1H-indazol-3-yl)-7,7-dimethyl-2-(1H-pyrazol-4-yl)-5,7-dihydrofuro[3,4-d]pyrimidin-4-amine (pH and temperature not specified in the publication); 0.000016 mM for N-(7-chloro-5-fluoro-1H-indazol-3-yl)-7,7-dimethyl-2-(1H-pyrazol-4-yl)-5,7-dihydrofuro[3,4-d]pyrimidin-4-amine (pH and temperature not specified in the publication); 0.000017 mM for N-(1H-indol-3-yl)-7,7-dimethyl-2-(1H-pyrazol-4-yl)-5,7-dihydrofuro[3,4-d]pyrimidin-4-amine (pH and temperature not specified in the publication); 0.000017 mM for N-(4-fluoro-1H-indazol-3-yl)-7,7-dimethyl-2-(1H-pyrazol-4-yl)-5,7-dihydrofuro[3,4-d]pyrimidin-4-amine (pH and temperature not specified in the publication); 0.0000343 mM for N-(1H-indazol-3-yl)-7,7-dimethyl-2-(1-methyl-1H-pyrazol-5-yl)-5,7-dihydrofuro[3,4-d]pyrimidin-4-amine (pH and temperature not specified in the publication); 0.000057 mM for N-(7-fluoro-1-methyl-1H-indazol-3-yl)-7,7-dimethyl-2-(1H-pyrazol-4-yl)-5,7-dihydrofuro[3,4-d]pyrimidin-4-amine (pH and temperature not specified in the publication); 0.000085 mM for 4-(1H-indazol-3-yloxy)-7,7-dimethyl-2-(1H-pyrazol-4-yl)-5,7-dihydrofuro[3,4-d]pyrimidine (pH and temperature not specified in the publication); 0.000104 mM for [7,7-dimethyl-2-(1H-pyrazol-4-yl)-5,7-dihydrofuro[3,4-d]pyrimidin-4-yl](1H-indazol-3-yl)methanone (pH and temperature not specified in the publication); 0.000134 mM for 7,7-dimethyl-2-(1H-pyrazol-4-yl)-N-[7-(trifluoromethyl)-1H-indazol-3-yl]-5,7-dihydrofuro[3,4-d]pyrimidin-4-amine (pH and temperature not specified in the publication); 0.000175 mM for N-(1H-indazol-3-yl)-7,7-dimethyl-2-(1H-pyrazol-3-yl)-5,7-dihydrofuro[3,4-d]pyrimidin-4-amine (pH and temperature not specified in the publication); 0.000389 mM for N-(4,5-dichloro-1H-pyrazol-3-yl)-7,7-dimethyl-2-(1H-pyrazol-4-yl)-5,7-dihydrofuro[3,4-d]pyrimidin-4-amine (pH and temperature not specified in the publication); 0.000519 mM for N-(1H-indazol-3-yl)-N,7,7-trimethyl-2-(1H-pyrazol-4-yl)-5,7-dihydrofuro[3,4-d]pyrimidin-4-amine (pH and temperature not specified in the publication); 0.000732 mM for N-(1H-indazol-3-yl)-7,7-dimethyl-2-(1H-1,2,3-triazol-4-yl)-5,7-dihydrofuro[3,4-d]pyrimidin-4-amine (pH and temperature not specified in the publication); 0.000747 mM for N-(1,2-benzothiazol-3-yl)-7,7-dimethyl-2-(1H-pyrazol-4-yl)-5,7-dihydrofuro[3,4-d]pyrimidin-4-amine (pH and temperature not specified in the publication); 0.000844 mM for 7,7-dimethyl-N-(5-methyl-1H-pyrazol-3-yl)-2-(1H-pyrazol-4-yl)-5,7-dihydrofuro[3,4-d]pyrimidin-4-amine (pH and temperature not specified in the publication)
Ki: 0.002 mM for 7,7-dimethyl-2-(1H-pyrazol-4-yl)-N-(4,5,6,7-tetrahydro-1H-indazol-3-yl)-5,7-dihydrofuro[3,4-d]pyrimidin-4-amine (pH and temperature not specified in the publication); 0.002 mM for N-(1,3-benzothiazol-2-yl)-7,7-dimethyl-2-(1H-pyrazol-4-yl)-5,7-dihydrofuro[3,4-d]pyrimidin-4-amine (pH and temperature not specified in the publication); 0.002 mM for 7,7-dimethyl-N-(1H-pyrazolo[4,3-c]pyridin-3-yl)-2-(1H-pyrazol-4-yl)-5,7-dihydrofuro[3,4-d]pyrimidin-4-amine (pH and temperature not specified in the publication); 0.002 mM for 7,7-dimethyl-2-(1H-pyrazol-4-yl)-N-[6-(trifluoromethyl)-1H-indazol-3-yl]-5,7-dihydrofuro[3,4-d]pyrimidin-4-amine (pH and temperature not specified in the publication)
Source tissue: non-small cell lung cancer cell

Canfield, K.; Li, J.; Wilkins, O.; Morrison, M.; Ung, M.; Wells, W.; Williams, C.; Liby, K.; Vullhorst, D.; Buonanno, A.; Hu, H.; Schiff, R.; Cook, R.; Kurokawa, M. Receptor tyrosine kinase ERBB4 mediates acquired resistance to ERBB2 inhibitors in breast cancer cells (2015), Cell Cycle, 14, 648-655.
Organisms: Homo sapiens
Inhibitors (-): 1,4-diamino-2,3-dicyano-1,4-bis(2-aminophenylthio)-butadiene; afatinib; BI2536; canertinib; crizotinib; dacomitinib; dasatinib; erlotinib; gefitinib; imatinib; KU55933; lapatinib (dual inhibitor of EGFR and ERBB2); LY2874455; neratinib; NVP-BEZ235; PD184352; PD325901; PD98059; PIK-90; PI_103; sorafenib; staurosporine; trastuzumab; tyrphostin; varlitinib; ZSTK474
Function: physiological function (ERBB4 plays a key role in the survival of ERBB2C cancer cells after they develop resistance to ERBB2 inhibitors, lapatinib and trastuzumab)
Source tissue: BT474 cell; BT474-LR cell

Kim, K.; Choi, E.; Lee, C. Axl receptor tyrosine kinase is a novel target of apigenin for the inhibition of cell proliferation (2014), Int. J. Mol. Med., 34, 592-598.
Organisms: Homo sapiens
Expression: down-regulated (treatment of nonsmall cell lung cancer cells with apigenin (4',5,7,-trihydoxyflavone) decreases enzyme mRNA and protein expression in a dosedependent manner)
Source tissue: A-549 cell; H-460 cell

Kung, A.; Chen, Y.; Schimpl, M.; Ni, F.; Zhu, J.; Turner, M.; Molina, H.; Overman, R.; Zhang, C. Development of specific, irreversible inhibitors for a receptor tyrosine kinase EphB3 (2016), J. Am. Chem. Soc., 138, 10554-10560.
Organisms: Homo sapiens
Natural substrates and products: ATP + a [protein]-L-tyrosine -> ADP + a [protein]-L-tyrosine phosphate
Inhibitors (-): (E)-methyl 3-(4-(phenylamino)quinazolin-7-yl)acrylate; 1-(4-(phenylamino)quinazolin-7-yl)ethanone; 2-bromo-1-(4-(phenylamino)quinazolin-7-yl)ethanone; 2-chloro-1-(4-(phenylamino)quinazolin-7-yl)ethanone; 2-chloro-N-(4-((2-chloro-5-hydroxyphenyl)amino)-6-(prop-2-yn-1-yloxy)quinazolin-7-yl)acetamide; 2-chloro-N-(4-((2-chloro-5-hydroxyphenyl)amino)quinazolin-7-yl)acetamide; 2-chloro-N-(4-(phenylamino)quinazolin-7-yl)acetamide; 2-fluoro-1-(4-(phenylamino)quinazolin-7-yl)ethanone; N-(4-(phenylamino)quinazolin-7-yl)acrylamide; N-(4-(phenylamino)quinazolin-7-yl)ethenesulfonamide
IC50: 0.000006 mM for 2-chloro-1-(4-(phenylamino)quinazolin-7-yl)ethanone (at pH 8.0, temperature not specified in the publication); 0.000055 mM for 2-chloro-N-(4-(phenylamino)quinazolin-7-yl)acetamide (at pH 8.0, temperature not specified in the publication); 0.000415 mM for 2-fluoro-1-(4-(phenylamino)quinazolin-7-yl)ethanone (at pH 8.0, temperature not specified in the publication); 0.01 mM for 1-(4-(phenylamino)quinazolin-7-yl)ethanone (IC50 above 0.01 mM, at pH 8.0, temperature not specified in the publication)
Variants: C717S (the mutant has activity comparable to that of the wild type enzyme and is poorly inhibited by the quinazolines)
Crystal structure: sitting drop vapor diffusion method, using 18-20% (w/v) 1,4-dioxane, 50 mM Tris pH 8.5, 10 mM MgCl2
Cloning: expressed in Echerichia coli BL21 (DE3) cells and in HEK-293 cells
Purification: HisTrap column chromatography

Sharonov, G.; Bocharov, E.; Kolosov, P.; Astapova, M.; Arseniev, A.; Feofanov, A. Point mutations in dimerization motifs of the transmembrane domain stabilize active or inactive state of the EphA2 receptor tyrosine kinase (2014), J. Biol. Chem., 289, 14955-14964.
Organisms: Homo sapiens
Natural substrates and products: ATP + a [protein]-L-tyrosine -> ADP + a [protein]-L-tyrosine phosphate
Function: physiological function (EphA2 receptor tyrosine kinase plays a central role in the regulation of cell adhesion and guidance)
Localisation: plasma membrane
Subunits: homodimer
Cloning: expressed in HEK-293T cells

Tsou, W.; Nguyen, K.; Calarese, D.; Garforth, S.; Antes, A.; Smirnov, S.; Almo, S.; Birge, R.; Kotenko, S. Receptor tyrosine kinases, TYRO3, AXL, and MER, demonstrate distinct patterns and complex regulation of ligand-induced activation (2014), J. Biol. Chem., 289, 25750-25763.
Organisms: Homo sapiens
Natural substrates and products: ATP + a [protein]-L-tyrosine -> ADP + a [protein]-L-tyrosine phosphate
Activators (+): Gas6; PROS1

Chao, K.; Gorlatova, N.; Eisenstein, E.; Herzberg, O. Structural basis for the binding specificity of human Recepteur d'Origine Nantais (RON) receptor tyrosine kinase to macrophage-stimulating protein (2014), J. Biol. Chem., 289, 29948-29960.
Organisms: Homo sapiens
Natural substrates and products: ATP + a [macrophage-stimulating protein]-L-tyrosine -> ADP + a [macrophage-stimulating protein]-L-tyrosine phosphate
Crystal structure: in complex with macrophage-stimulating protein beta, vapor diffusion method, using 0.1 M Tris-HCl, pH 8.5, 20% (w/v) PEG 4000, 8% (v/v) isopropyl alcohol, and 4% (v/v) polypropylene glycol 400
Cloning: expressed in S2 insect cells

Miyamoto, T.; Kim, D.; Knox, J.; Johnson, E.; Mucke, L. Increasing the Receptor Tyrosine Kinase EphB2 Prevents Amyloid-?-induced Depletion of Cell Surface Glutamate Receptors by a Mechanism That Requires the PDZ-binding Motif of EphB2 and Neuronal Activity. (2016), J. Biol. Chem., 291, 1719-1734.
Organisms: Mus musculus
Function: physiological function (although receptor tyrosine kinase EphB2 is not directly involved in the amyloid beta-induced depletion of NMDA-type glutamate receptors, increasing its expression may counteract this pathogenic process through a neuronal activity- and PDZ-dependent regulation of AMPA-type glutamate receptors)
Source tissue: neuron

Booij, T.; Klop, M.; Yan, K.; Szantai-Kis, C.; Szokol, B.; Orfi, L.; Van De Water, B.; Keri, G.; Price, L. Development of a 3D tissue culture-based high-content screening platform that uses phenotypic profiling to discriminate selective inhibitors of receptor tyrosine kinases (2016), J. Biomol. Screen., 21, 912-922.
Organisms: Homo sapiens
Natural substrates and products: ATP + a [protein]-L-tyrosine -> ADP + a [protein]-L-tyrosine phosphate
Substrates and products: ATP + poly-Ala-Glu-Lys-Tyr -> ADP * poly-Ala-L-Glu-L-Lys-L-tyrosine phosphate (substrate used for c-Met); ATP + poly-Glu-Tyr -> ADP + poly-L-Glu-L-tyrosine phosphate (substrate used for EGFR)
Inhibitors (-): afatinib; AG1478; cabozantinib; cetuximab; dacomitinib; erlotinib; foretinib; gefitinib; Genentech 5D5Fab; lapatinib; PHA-665752
Source tissue: PC-3 cell; prostate adenocarcinoma cell

Jones, S.; Cunningham, D.; Rappoport, J.; Heath, J. The non-receptor tyrosine kinase Ack1 regulates the fate of activated EGFR by inducing trafficking to the p62/NBR1 pre-autophagosome (2014), J. Cell Sci., 127, 994-1006.
Organisms: Homo sapiens
Natural substrates and products: ATP + a [protein]-L-tyrosine -> ADP + a [protein]-L-tyrosine phosphate
Localisation: lysosome; plasma membrane

Liu, Y.; Radhakrishnan, R. Computational delineation of tyrosyl-substrate recognition and catalytic landscapes by the epidermal growth factor receptor tyrosine kinase domain (2014), Mol. Biosyst., 10, 1890-1904.
Organisms: Homo sapiens
Natural substrates and products: ATP + a [protein]-L-tyrosine -> ADP + a [protein]-L-tyrosine phosphate
Substrates and products: ATP + NAEYLRV -> ADP + NAE-phospho-Y-LRV; ATP + VPEYINQ -> ADP + VPE-phosphoY-INQ; protein tyrosine kinases select substrates with a glutamic acid at the P-1 position and a large hydrophobic amino acid at the P+1 position
Metals and ions: Mg2+ (required)

Lee, H.; Bennett, A. Receptor protein tyrosine phosphatase-receptor tyrosine kinase substrate screen identifies EphA2 as a target for LAR in cell migration (2013), Mol. Cell. Biol., 33, 1430-1441.
Organisms: Homo sapiens
Natural substrates and products: ATP + a [protein]-L-tyrosine -> ADP + a [protein]-L-tyrosine phosphate
Function: physiological function (LAR dephosphorylates receptor tyrosine kinase EphA2 at phosphotyrosyl 930, uncoupling Nck1 from EphA2 and thereby attenuating EphA2-mediated cell migration)

Kotani, H.; Ebi, H.; Kitai, H.; Nanjo, S.; Kita, K.; Huynh, T.; Ooi, A.; Faber, A.; Mino-Kenudson, M.; Yano, S. Co-active receptor tyrosine kinases mitigate the effect of FGFR inhibitors in FGFR1-amplified lung cancers with low FGFR1 protein expression (2016), Oncogene, 35, 3587-3597.
Organisms: Homo sapiens
Natural substrates and products: ATP + a [protein]-L-tyrosine -> ADP + a [protein]-L-tyrosine phosphate
Inhibitors (-): AZD4547; NVP-BGJ398; PD-173074
Source tissue: Calu-3 cell; DMS-114 cell; HCC-95 cell; NCI-H1581 cell; NCI-H1703 cell; NCI-H520 cell

Li, Y.; Wang, P.; Chen, C.; Ye, T.; Han, Y.; Hou, Y.; Liu, Y.; Gong, P.; Qin, M.; Zhao, Y. Discovery and rational design of 2-aminopyrimidine-based derivatives targeting Janus kinase 2 (JAK2) and FMS-like tyrosine kinase 3 (FLT3) (2020), Bioorg. Chem., 104, 104361 .
Organisms: Homo sapiens
Inhibitors (-): 1-(4-((5-methyl-2-((4-morpholinophenyl)amino)pyrimidin-4-yl) amino)piperidin-1-yl)ethan-1-one (100 nM, 53.9% inhibition. 28°C, pH not specified in the publication); 1-(4-(5-methyl-2-((4-morpholinophenyl)amino)pyrimidin-4-yl) piperazin-1-yl)ethan-1-one (100 nM, 45.3% inhibition. 28°C, pH not specified in the publication); 1-(4-(5-methyl-2-((4-morpholinophenyl)amino)pyrimidin-4-yl) piperazin-1-yl)pentane-1,4-dione (100 nM, 9.5% inhibition. 28°C, pH not specified in the publication); 1-(4-(5-methyl-2-((4-morpholinophenyl)amino)pyrimidin-4-yl) piperazin-1-yl)propan-1-one (100 nM, 41.7% inhibition. 28°C, pH not specified in the publication); 1-(4-acetylphenyl)-3-(1-(5-methyl-2-((4-morpholinophenyl) amino)pyrimidin-4-yl)azetidin-3-yl)urea (100 nM, 50.0% inhibition. 28°C, pH not specified in the publication); 1-(4-acetylphenyl)-3-(1-(5-methyl-2-((4-morpholinophenyl) amino)pyrimidin-4-yl)pyrrolidin-3-yl)urea (100 nM, 75.7% inhibition. 28°C, pH not specified in the publication); 2-(4-acetylphenyl)-1-(4-(2-((4-morpholinophenyl)amino)thieno[3,2-d]pyrimidin-4-yl)piperazin-1-yl)ethan-1-one (100 nM, 68.0% inhibition. 28°C, pH not specified in the publication); 4-(2-(4-(2-((4-morpholinophenyl)amino)thieno[3,2-d]pyrimidin-4-yl)piperazin-1-yl)-2-oxoethyl)benzonitrile (100 nM, 69.4% inhibition. 28°C, pH not specified in the publication); 4-(4-(cyclopropylsulfonyl)piperazin-1-yl)-5-methyl-N-(4-morpholinophenyl)pyrimidin-2-amine (100 nM, 51.7% inhibition. 28°C, pH not specified in the publication); 5-methyl-4-(4-(methylsulfonyl)piperazin-1-yl)-N-(4-morpholinophenyl)pyrimidin-2-amine (100 nM, 16.7% inhibition. 28°C, pH not specified in the publication); 8-(1-acetylpiperidin-4-yl)-2-((4-morpholinophenyl)amino)pteridin-7(8H)-one (100 nM, 16.7% inhibition. 28°C, pH not specified in the publication); cyclopropyl(4-(5-methyl-2-((4-morpholinophenyl)amino)pyrimidin-4-yl)piperazin-1-yl)methanone (100 nM, 31.4% inhibition. 28°C, pH not specified in the publication); N,N-dimethyl-4-(5-methyl-2-((4-morpholinophenyl)amino)pyrimidin-4-yl)piperazine-1-carboxamide (100 nM, 68.0% inhibition. 28°C, pH not specified in the publication); N-(4-acetylphenyl)-1-(5-methyl-2-((4-morpholinophenyl) amino)pyrimidin-4-yl)piperidine-4-carboxamide (100 nM, 97.0% inhibition. 28°C, pH not specified in the publication); N-(4-acetylphenyl)-3-((5-methyl-2-((4-morpholinophenyl) amino)pyrimidin-4-yl)amino)azetidine-1-carboxamide (100 nM, 16.2% inhibition. 28°C, pH not specified in the publication); N-(4-acetylphenyl)-3-((5-methyl-2-((4-morpholinophenyl) amino)pyrimidin-4-yl)amino)pyrrolidine-1-carboxamide (100 nM, 57.3% inhibition. 28°C, pH not specified in the publication); N-(4-acetylphenyl)-4-((5-methyl-2-((4-morpholinophenyl) amino)pyrimidin-4-yl)amino)piperidine-1-carboxamide (100 nM, 78.6% inhibition. 28°C, pH not specified in the publication); N-(4-acetylphenyl)-4-(2-((4-morpholinophenyl)amino)-5-(trifluoromethyl)pyr-imidin-4-yl)piperazine-1-carboxamide (100 nM, 82.5% inhibition. 28°C, pH not specified in the publication); N-(4-acetylphenyl)-4-(2-((4-morpholinophenyl)amino)-5-nitropyrimidin-4-yl)piperazine-1-carboxamide (100 nM, 97.8 inhibition. 28°C, pH not specified in the publication); N-(4-acetylphenyl)-4-(2-((4-morpholinophenyl)amino)-7-oxopteridin-8(7H)-yl)piperidine-1-carboxamide (100 nM, 35.9% inhibition. 28°C, pH not specified in the publication); N-(4-acetylphenyl)-4-(2-((4-morpholinophenyl)amino)quinazolin-4-yl)piperazine-1-carboxamide (100 nM, 36.0% inhibition. 28°C, pH not specified in the publication); N-(4-acetylphenyl)-4-(5-amino-2-((4-morpholinophenyl)amino) pyrimidin-4-yl)piperazine-1-carboxamide (100 nM, 67.9% inhibition. 28°C, pH not specified in the publication); N-(4-acetylphenyl)-4-(5-chloro-2-((4-morpholinophenyl)amino) pyrimidin-4-yl)piperazine-1-carboxamide (100 nM, 98.7% inhibition. 28°C, pH not specified in the publication); N-(4-acetylphenyl)-4-(5-fluoro-2-((4-morpholinophenyl)amino) pyrimidin-4-yl)piperazine-1-carboxamide (100 nM, 99.3% inhibition. 28°C, pH not specified in the publication)
Inhibitors (-): N-(4-acetylphenyl)-4-(5-methyl-2-((4-morpholinophenyl) amino)pyrimidin-4-yl)piperazine-1-sulfonamide (100 nM, 54.5% inhibition. 28°C, pH not specified in the publication); N-(4-acetylphenyl)-4-(5-methyl-2-((4-morpholinophenyl)amino)pyrimidin-4-yl)piperazine-1-carboxamide (2.9 nM, 81.8% inhibition. 28°C, pH not specified in the publication); N-(4-acetylphenyl)-4-(6-methyl-2-((4-morpholinophenyl)amino)pyrimidin-4-yl)piperazine-1-carboxamide (100 nM, 20.9% inhibition. 28°C, pH not specified in the publication); N-(4-acetylphenyl)-4-[2-[4-(morpholin-4-yl)anilino]pyrimidin-4-yl]piperazine-1-carboxamide (30 nM,0.7 % inhibition. 28°C, pH not specified in the publication); N-(4-cyanophenyl)-1-(5-methyl-2-((4-morpholinophenyl) amino)pyrimidin-4-yl)piperidine-4-carboxamide (100 nM, 94.3% inhibition. 28°C, pH not specified in the publication); N-(4-cyanophenyl)-4-(2-((4-morpholinophenyl)amino)quinazolin-4-yl)piperazine-1-carboxamide (100 nM, 40.5% inhibition. 28°C, pH not specified in the publication); N-(4-cyanophenyl)-4-(5-methyl-2-((4-morpholinophenyl)amino)pyrimidin-4-yl)piperazine-1-carboxamide (100 nM, 95.2% inhibition. 28°C, pH not specified in the publication); N-(4-cyanophenyl)-4-(6-methyl-2-((4-morpholinophenyl)amino)pyrimidin-4-yl)piperazine-1-carboxamide (100 nM, 15.8% inhibition. 28°C, pH not specified in the publication)

Enzyme: EC 2.7.10.1: receptor protein-tyrosine kinase.
Lim 2014, Names used: EphA2; erythropoietin-producing hepatocellular receptor tyrosine kinase subtype A2
Raeppel 2015, Names used: macrophage stimulating 1 receptor; MST1R; Ron; RTK
Hanan 2016, Names used: Egfr; epidermal growth factor receptor tyrosine kinase
Canfield 2015, Names used: Egfr; ErbB2; ErbB4; HER2; HER4
Kim 2014, Names used: Axl; RTK
Kung 2016, Protein: EPHB3 (P54753)
Kung 2016, Names used: EphB3; erythropoietin-producing human hepatocellular carcinoma B3; RTK
Sharonov 2014, Protein: EPHA2 (P29317)
Sharonov 2014, Names used: EphA2
Tsou 2014, Protein: AXL (P30530), TYRO3 (Q06418)
Tsou 2014, Names used: Axl; Mer; RTK; TAM receptor; TYRO3
Chao 2014, Protein: MST1R (Q04912)
Chao 2014, Names used: recepteur d'origine nantais; Ron
Miyamoto 2016, Protein: Ephb2 (P54763)
Miyamoto 2016, Names used: EphB2
Booij 2016, Names used: c-met; Egfr
Jones 2014, Names used: Egfr; RTK
Liu 2014, Protein: EGFR (P00533)
Liu 2014, Names used: Egfr; epidermal growth factor receptor; RTK
Lee 2013, Names used: EphA2; RTK
Kotani 2016, Names used: FGFR1; fibroblast growth factor receptor; RTK
Li 2020, Protein: FLT3 (P36888)
Li 2020, Names used: FLT3